Variant: PLEC mutation
KEGG variant 5339v1, Homo sapiens
Type: Loss of function
Gene: PLEC  plectin isoform 1

## Variations
* mutations; OmimVar: 601282

## Networks
* Cytoskeleton in muscle cells (nt06539)

## Diseases
* Epidermolysis bullosa simplex (H00584)
* Limb-girdle muscular dystrophy (H00593)

## References
* Zrelski MM et al. Muscle-Related Plectinopathies. Cells 10:cells10092480 (2021) doi:10.3390/cells10092480
* Natsuga K. Plectin-related skin diseases. J Dermatol Sci 77:139-45 (2015) doi:10.1016/j.jdermsci.2014.11.005
